N1x-N1y:*-C4a:C1y+C8y-C1y+C8y
KEGG reaction class RC00870 (atom-type changes at the reaction centre, the different atoms and the matched atoms)

Substrate-product pairs
  Tetrahydrofolate / Folinic acid
  5,6,7,8-Tetrahydromethanopterin / 5-Formyl-5,6,7,8-tetrahydromethanopterin

Reactions
  Folinic acid + L-Glutamate <=> Tetrahydrofolate + N-Formyl-L-glutamate (R03189)
  Formylmethanofuran + 5,6,7,8-Tetrahydromethanopterin <=> Methanofuran + 5-Formyl-5,6,7,8-tetrahydromethanopterin (R03390)
  tRNA containing 2-thiouridine + Glycine + Folinic acid + Reduced acceptor <=> tRNA containing 5-carboxymethylaminomethyl-2-thiouridine + Tetrahydrofolate + Acceptor + H2O (R08701)

Pathways
  One carbon pool by folate (rn00670)
  Methane metabolism (rn00680)
  Metabolic pathways (rn01100)
  Microbial metabolism in diverse environments (rn01120)
  Carbon metabolism (rn01200)

Orthologs
  glutamate formiminotransferase / 5-formyltetrahydrofolate cyclo-ligase [EC:2.1.2.5 6.3.3.2] (K00603)
  formylmethanofuran--tetrahydromethanopterin N-formyltransferase [EC:2.3.1.101] (K00672)
  tRNA uridine 5-carboxymethylaminomethyl modification enzyme (K03495)
  tRNA modification GTPase [EC:3.6.-.-] (K03650)
  glutamate formiminotransferase / formiminotetrahydrofolate cyclodeaminase [EC:2.1.2.5 4.3.1.4] (K13990)
